Possible Homo sapiens genes, matched automatically to the figure's text: ESR1, ERAL1, ESR2, CBS, CA6, MTG1, CTH, SLC2A1

Caption: Estrogen-Regulated H₂S Pathways in Uterine Vasodilation. H₂S mediates estrogen (E₂β)-induced uterine vasodilation through genomic and non-genomic mechanisms. Genomic Pathway: E₂β crosses the cell membrane and binds to ERα and ERβ, which function as nuclear TFs. Upon binding to EREs, these receptors promote CBS gene transcription. The human CBS promoter contains multiple ERE sites, including αERE (ERα binding site), three βEREs (ERβ binding sites), a full α/βERE, and a half α/βERE (½α/βERE). Among these, α/βERE2 and ½α/βERE1 are crucial for basal CBS expression and E₂-induced CBS promoter activation. ERα and ERβ can form homodimers (ERα/ERα or ERβ/ERβ) or heterodimers (ERα/ERβ), regulating H₂S production.Non-Genomic Pathway: E₂β binding to membrane-associated ERα and ERβ directly activates Gαi-2/3, which subsequently stimulates pGC-A, catalyzing GTP conversion to cGMP. cGMP then activates cGMP-dependent PKG-I, which phosphorylates CSE, enhancing H₂S production. The generated H₂S diffuses into SMCs, promoting vasodilation via K-ATP or BK-Ca channels, thereby increasing uterine arterial blood flow. Notes: EC: endothelial cell; SMC: smooth muscle cell; TFs: transcription factors; EREs: estrogen response elements; pGC-A: particulate guanylate cyclase A; PKG-I: protein kinase I
Paper: Hydrogen sulfide in placental development and pregnancy disorders: mechanisms, therapeutic potential, and translational challenges. Lijia Du, et al. Reprod Biol Endocrinol. 2025;23(NA). PMC12486883, F6
Pathway figure: Estrogen-Regulated H₂S Pathways in Uterine Vasodilation
